Organism: Salmonella typhimurium (strain LT2 / SGSC1412 / ATCC 700720)

Sub-pathway: CDP-3,6-dideoxy-D-mannose from CTP and alpha-D-glucose 1-phosphate
Step 1 of 5: Glucose-1-phosphate cytidylyltransferase, gene rfbF (STM2092), UniProt P26396, EC 2.7.7.33
  alpha-D-glucose 1-phosphate + CTP + H(+) = CDP-D-glucose + diphosphate [RHEA:18213]
  Cofactors: Mg(2+)
  Function: Involved in the biosynthesis of the tyvelose, a 3,6-dideoxyhexose found in the O-antigen of the surface lipopolysaccharides. It catalyzes the transfer of a CMP moiety from CTP to glucose 1-phosphate (By similarity).
Step 2 of 5: CDP-glucose 4,6-dehydratase, gene rfbG (STM2091), UniProt P26397, EC 4.2.1.45
  CDP-D-glucose = CDP-4-dehydro-6-deoxy-D-glucose + H2O [RHEA:17153]
  Cofactors: NAD(+)

Pathway: CDP-3,6-dideoxy-D-mannose biosynthesis (nucleotide-sugar biosynthesis) in Salmonella typhimurium (strain LT2 / SGSC1412 / ATCC 700720).
